MNXR172318: N-hydroxyarylamine O-acetyltransferase

Reaction: N-Acetyl-4-aminobenzoate + CoA = acetyl-CoA + 4-aminobenzoate
Not balanced or not checked.
EC numbers: 2.3.1.118 (N-hydroxyarylamine O-acetyltransferase)

The same reaction in each source database:
- SABIO-RK 14455: Acetyl-CoA + 4-Aminobenzoate = Coenzyme A + N-Acetyl-4-aminobenzoate
